Possible Homo sapiens genes, matched automatically to the figure's text: DHRS3, ALDH1A1, ALDH1A2, ALDH1A3

Caption: BCMO1 on transport, signaling and degradation of vitamin A metabolism. Retinol from diet is transported throughout the vasculature and oxidized by retinol dehydrogenase 10 (encoded by RHD10) and alcohol dehydrogenases (encoded by ADHs) into retinal and then oxidized into retinoic acid (RA) by aldehyde dehydrogenase 1A1, A2, and A3 (encoded by ALDH1A1-3). Retinal was also reversible generation to vitamin A by short-chain dehydrogenase/reductase (encoded by DHRS3). β-carotene was another alternative pathway which conversed to retinal by β-carotene-15,15-dioxygenase (encoded by BCMO1). Subsequently, on one hand, RA will be combined with binding to cellular retinol binding protein 2 (CRBP2) and then activate gene expression together with retinoid-X-receptor (RXR), retinoic acid receptor (RAR) and retinoic acid receptor element (RARE). On another hand, RA can diffuse from cell and degraded by cytochrome P450 26A1 (CYP26) enzyme. Created with BioRender.com.
Paper: Personalized nutrition: A review of genotype-based nutritional supplementation. Feijie Wang, et al. Front Nutr. 2022;9:992986. PMC9500586, F3
Pathway figure: Personalized nutrition: A review of genotype-based nutritional supplementation
